Relations of Homo sapiens CLDND1 in Comparative Toxicogenomics Database, through Pathway Commons
Pathway Commons computed the links between genes from records about chemicals. Many just mean that two genes share a chemical or a treatment in the cited papers.

CLDND1 is affected by 2-methylcholine [PMID 21179406]; CGP 52608 [PMID 28238834]; Copper [PMID 20971185]; Lactic Acid [PMID 30851411]; Resveratrol [PMID 23557933]; acrolein [PMID 32699268]; aflatoxin B1 [PMID 27153756]; alpha-pinene [PMID 32699268]; benzo[a]pyrene [PMID 19770486, 20106945, 21632981]; benzo[a]pyrene diol epoxide I [PMID 19150397]; cobalt dichloride [PMID 19376846]; copper(II) chloride [PMID 17211630]; copper(II) sulfate [PMID 19549813]; dicrotophos [PMID 28302478]; doxorubicin [PMID 29803840]; hydrogen peroxide [PMID 20044591]; ivermectin [PMID 32959892]; ozone [PMID 32699268]; paracetamol [PMID 21420995, 33387578]; trichostatin A [PMID 28542535]; urethane [PMID 28818685]; volatile organic compound [PMID 32699268].
CLDND1 is in a complex with RORA.